Regulon: CueR regulon
Species: Haemophilus influenzae Rd KW20
Database: RegPrecise 3
Biological process: Copper resistance
Effector: Copper ion, (Cu+)
Regulator family: MerR
Regulator locus tag: HI0293
Regulog: CueR - Pasteurellales
Regulator type: Transcription factor
Regulation mode: activator (repressor)
Size: 4 genes in 2 operons
Method: comparative genomics reconstruction; positions are relative to the first gene's start codon

Regulated operons:
- cueR. Site: ACCTTTACATAAGGTTAAGGT at -34 (score 5). Genes: cueR (HI0293): Copper-responsive transcriptional regulator, MerR family.
- copA0-copA0-copA. Site: ACCTTAACCTTATGTAAAGGT at -63 (score 5). Genes: copA0 (HI0292): truncated copper-transporting P-type ATPase; copA0 (HI0291): truncated copper-transporting P-type ATPase; copA (HI0290): Copper-translocating P-type ATPase (EC 3.6.3.4).
